Koduru2022 - Lactobacillus plantarum JDM1 (BioModels MODEL2210190007): Peptidoglycan biosynthesis
Organism: Lactiplantibacillus plantarum JDM1
20 reactions and 17 genes.

reaction | equation | compartment | EC | gene rule | PMID
UDP-N-acetylmuramoyl-L-alanyl-D-glutamate-lysine synthetase (alpha-glutamate) | ATP + L-Lysine + UDP-N-acetylmuramoyl-L-alanyl-D-glutamate => ADP + 2 H+ + Phosphate + UDP-N-acetylmuramoyl-L-alanyl-D-glutamyl-L-lysine | cytosol | 6.3.2.7 | COBRAProtein719 | -
UDP N acetylmuramoyl L alanyl D glutamyl L lysyl D alanyl D alanine synthetase alpha glutamate | D-Alanyl-D-alanine + ATP + UDP-N-acetylmuramoyl-L-alanyl-D-glutamyl-L-lysine => ADP + Phosphate + UDP N acetylmuramoyl L alanyl D glutamyl L lysyl D alanyl D alanine | cytosol | 6.3.2.10 | COBRAProtein736 | -
phospho N acetylmuramoyl pentapeptide transferase alpha glutamate | UDP N acetylmuramoyl L alanyl D glutamyl L lysyl D alanyl D alanine + Undecaprenyl phosphate => Undecaprenyl diphospho N acetylmuramoyl L alanyl D glutamyl L lysyl D alanyl D alanine + UMP | cytosol | 2.7.8.13 | - | -
UDP N acetylglucosamine N acetylmuramyl pentapeptide pyrophosphoryl undecaprenol N acetylglucosamine transferase | Undecaprenyl diphospho N acetylmuramoyl L alanyl D glutamyl L lysyl D alanyl D alanine + UDP-N-acetyl-D-glucosamine => H+ + Undecaprenyl diphospho N acetylmuramoyl N acetylglucosamine L alanyl D glutamyl L lysyl D alanyl D alanine + UDP | cytosol | 2.4.1.227 | COBRAProtein724 | -
UDP-N-acetylglucosamine 1-carboxyvinyltransferase | Phosphoenolpyruvate + UDP-N-acetyl-D-glucosamine => Phosphate + UDP-N-acetyl-3-O-(1-carboxyvinyl)-D-glucosamine | cytosol | 2.5.1.7 | COBRAProtein723 or COBRAProtein722 | -
undecaprenyldiphospho-muramoylpentapeptide beta-N-acetylglucosaminyltransferase | Undecaprenyl-diphospho-N-acetylmuramoyl-L-alanyl-gamma-D-glutamyl-L-lysyl-D-alanyl-D-alanine + UDP-N-acetyl-D-glucosamine => H+ + Undecaprenyl-diphospho-N-acetylmuramoyl-(N-acetylglucosamine)-L-alanyl-gamma-D-glutamyl-L-lysyl-D-alanyl-D-alanine + UDP | cytosol | 2.4.1.227 | COBRAProtein724 | -
peptidoglycan glycosyltransferase | Undecaprenyl-diphospho-N-acetylmuramoyl-(N-acetylglucosamine)-L-alanyl-gamma-D-glutamyl-L-lysyl-D-alanyl-D-alanine => Undecaprenyl diphosphate + peptido1-LPL | cytosol | 2.4.1.129 | COBRAProtein880 or COBRAProtein880 | -
undecaprenyl-diphosphatase | H2O + Undecaprenyl diphosphate => H+ + Phosphate + Undecaprenyl phosphate | cytosol | 3.6.1.27 | - | -
UDP-N-acetylglucosamine:undecaprenylphosphate N-acetylglucosamine -1-phosphate transferase | UDP-N-acetyl-D-glucosamine + Undecaprenyl phosphate => UMP + Undecaprenyl diphospho N-acetyl-glucosamine | cytosol | 2.7.8.33 | COBRAProtein30 | -
N-acetylglucosaminyldiphospho-undecaprenol-N-acetyl-beta-D-mannosaminyltransferase | UDP-N-acetyl-D-mannosamine + Undecaprenyl diphospho N-acetyl-glucosamine => H+ + UDP + Undecaprenyl-diphospho-N-acetylglucosamine-N-acetylmannosamine | cytosol | 2.4.1.187 | COBRAProtein737 | -
phospho-N-acetylmuramoyl-pentapeptide-transferase (meso-2 | Undecaprenyl phosphate + UDP-N-acetylmuramoyl-L-alanyl-D-glutamyl-meso-2,6-diaminopimeloyl-D-alanyl-D-lactate => Undecaprenyl-diphospho-N-acetylmuramoyl-L-alanyl-D-glutamyl-meso-2,6-diaminopimeloyl-D-alanyl-D-lactate + UMP | cytosol | 2.7.8.13 | COBRAProtein540 | -
UDP-N-acetylglucosamine-N-acetylmuramyl-(pentapeptide)pyrophosphoryl-undecaprenol N-acetylglucosamine transferase | UDP-N-acetyl-D-glucosamine + Undecaprenyl-diphospho-N-acetylmuramoyl-L-alanyl-D-glutamyl-meso-2,6-diaminopimeloyl-D-alanyl-D-lactate => H+ + Undecaprenyl-diphospho-N-acetylmuramoyl-(N-acetylglucosamine)-L-alanyl-D-glutamyl-meso-2,6-diaminopimeloyl-D-alanyl-D-lactate + UDP | cytosol | 2.4.1.227 | COBRAProtein724 | -
peptidoglycan glycosyltransferase | Undecaprenyl-diphospho-N-acetylmuramoyl-(N-acetylglucosamine)-L-alanyl-D-glutamyl-meso-2,6-diaminopimeloyl-D-alanyl-D-lactate => peptidoglycan with D-lac as C-terminal residue to form pentadepsipeptide + Undecaprenyl diphosphate | cytosol | 2.4.1.129 | (COBRAProtein564 and COBRAProtein562 and COBRAProtein565) or (COBRAProtein564 and COBRAProtein562 and COBRAProtein563) | -
undecaprenol kinase | ATP + Undecaprenol => ADP + H+ + Undecaprenyl phosphate | cytosol | 2.7.1.66 | COBRAProtein731 | -
UDP-N-acetylmuramoyl-L-alanyl-D-glutamyl-L-lysine:alanyl-D-alanine ligase (ADP-forming) | D-Alanyl-D-alanine + ATP + UDP-N-acetylmuramoyl-L-alanyl-gamma-D-glutamyl-L-lysine => ADP + H+ + Phosphate + UDP-N-acetylmuramoyl-L-alanyl-gamma-D-glutamyl-L-lysyl-D-alanyl-D-alanine | cytosol | 6.3.2.10 | COBRAProtein736 | -
D-alanine-D-alanine dipeptidase | D-Alanyl-D-alanine + H2O => 2 D-Alanine | cytosol | 3.4.17.14 | COBRAProtein768 | -
D-alanyl-D-alanine carboxypeptidase | H2O + UDP-N-acetylmuramoyl-L-alanyl-D-glutamyl-meso-2,6-diaminopimeloyl-D-alanyl-D-alanine <=> D-Alanine + UDP-N-acetylmuramoyl-L-alanyl-D-gamma-glutamyl-meso-2,6-diaminopimelate-D-alanine | cytosol | 3.4.17.8 | COBRAProtein810 | -
serine-type D-Ala-D-Ala carboxypeptidase | H2O + peptido1_LME => D-Alanine + peptido_LME | cytosol | 3.4.16.4 | COBRAProtein821 or COBRAProtein810 | -
GDP-mannose mannosyl hydrolase | H2O + gdpman => GDP + H+ + D-Mannose | cytosol | - | COBRAProtein880 or COBRAProtein880 | -
ENGASE3 | H2O + ksi-deg2 => N-Acetyl-D-glucosamine + ksi-deg3 | cytosol | - | COBRAProtein880 | -

Genes: COBRAProtein30, COBRAProtein540, COBRAProtein564, COBRAProtein562, COBRAProtein565, COBRAProtein563, COBRAProtein880, COBRAProtein719, COBRAProtein723, COBRAProtein722, COBRAProtein724, COBRAProtein731, COBRAProtein736, COBRAProtein737, COBRAProtein768, COBRAProtein810, COBRAProtein821